Erythromycin thiocyanate
KEGG drug D07909
Also called: Erythrocin (TN)

Properties
- Formula: C37H67NO13. CHNS
- Exact mass: 792.4442
- Mol weight: 793.0171

Efficacy
- Antibacterial, Protein biosynthesis inhibitor

Targets
- 50S ribosomal subunit

Pathways of the targets
- Ribosome (ko03010)

Metabolism
- Enzyme: CYP3A

Interactions
- CYP inhibition: CYP3A
- Transporter inhibition: ABCB1

Class
- Antibacterial
- DG01551  Macrolide antibiotic
- DG01874  14-membered ring macrolide antibiotic
- Metabolizing enzyme substrate
- DG01633  CYP3A/CYP3A4 substrate
- Metabolizing enzyme inhibitor
- DG02852  CYP3A/CYP3A4 inhibitor
- Transporter inhibitor
- DG01622  ABCB1 inhibitor

Classification
- Anatomical Therapeutic Chemical (ATC) classification > D DERMATOLOGICALS > D10 ANTI-ACNE PREPARATIONS > D10A ANTI-ACNE PREPARATIONS FOR TOPICAL USE > D10AF Antiinfectives for treatment of acne > D10AF02 Erythromycin
- Anatomical Therapeutic Chemical (ATC) classification > J ANTIINFECTIVES FOR SYSTEMIC USE > J01 ANTIBACTERIALS FOR SYSTEMIC USE > J01F MACROLIDES, LINCOSAMIDES AND STREPTOGRAMINS > J01FA Macrolides > J01FA01 Erythromycin
- Anatomical Therapeutic Chemical (ATC) classification > S SENSORY ORGANS > S01 OPHTHALMOLOGICALS > S01A ANTIINFECTIVES > S01AA Antibiotics > S01AA17 Erythromycin
- Drug groups > Antibacterial > DG01551  Macrolide antibiotic > DG01874  14-membered ring macrolide antibiotic > DG00436  Erythromycin
- Drug groups > Metabolizing enzyme substrate > DG01633  CYP3A/CYP3A4 substrate > DG00436  Erythromycin
- Drug groups > Metabolizing enzyme inhibitor > DG02852  CYP3A/CYP3A4 inhibitor > DG00436  Erythromycin
- Drug groups > Transporter inhibitor > DG01622  ABCB1 inhibitor > DG00436  Erythromycin
- Antimicrobials > Antibacterials > Protein biosynthesis inhibitor > Macrolide
- Drug metabolizing enzymes and transporters [br08309.html] > Drug metabolizing enzymes
- Drug metabolizing enzymes and transporters [br08309.html] > Drug transporters

Comment
- ATC code: D10AF02 J01FA01 S01AA17
- Chemical structure group: DG00436
- Product (DG00436): D00140<JP/US> D01361<JP/US> D02009<JP/US> D02184<JP/US>

Cross-references
- CAS: 7704-67-8
- PubChem: 96024605
- LigandBox: D07909
- NIKKAJI: J245.554D
